MNXR167113: reaction in the MetaNetX namespace

Reaction: UDP (MNXM1102128) + 3''-deamino-3''-hydroxykanamycin X (MNXM117127) + H(+) (MNXM1) = UDP-alpha-D-glucose (MNXM1364019) + 2'-deamino-2'-hydroxyparomamine (MNXM97097)
Mass and charge balanced.

The same reaction in each source database:
- Rhea 35931: 2'-deamino-2'-hydroxyparomamine + UDP-alpha-D-glucose = 3''-deamino-3''-hydroxykanamycin X + UDP + H(+)
